Synthesis and degradation of ketone bodies; rn00650 Butanoate metabolism; rn01100 Metabolic pathways in Acinetobacter baumannii ATCC 19606 = CIP 70.34 = JCM 6841
Subsystem of Curated model of A. baumannii ATCC 19606 (BioModels MODEL2406250008), a genome-scale metabolic model of Acinetobacter baumannii ATCC 19606 = CIP 70.34 = JCM 6841. It holds 1 reaction and 1 gene.

1. (R)-3-Hydroxybutanoate:NAD+ oxidoreductase, EC 1.1.1.30
   (R)-3-Hydroxybutanoate + NAD+ ⇌ Acetoacetate + NADH + H2O  (cytoplasm)
   Genes: PROKKA_02936